MNXR187582: reaction in the MetaNetX namespace

Reaction: formate + 3 Flavin + estrone + 4 H2O = 3 Reduced flavin + androst-4-ene-3,17-dione + 3 O2
Not balanced or not checked.
Compounds:
- formate (MNXM39; chebi:15740), CHO2, charge -1, SMILES [H]C(=O)[O-]
- Flavin (MNXM729101; seedM:cpd11630), C12H9N4O2*, charge 0, SMILES [*]N1C2=CC(C)=C(C)C=C2N=C2C(=O)NC(=O)N=C21
- estrone (MNXM734122; chebi:17263), C18H22O2, charge 0, SMILES C[C@]12CC[C@@H]3C4=C(C=C(O)C=C4)CC[C@H]3[C@@H]1CCC2=O
- H2O (WATER; mnx:WATER), H2O, charge 0, SMILES [H]O[H]
- Reduced flavin (MNXM728242; seedM:cpd21035), C12H11N4O2*, charge 0, SMILES [*]N1C2=CC(C)=C(C)C=C2NC2C(=O)NC(=O)N=C21
- androst-4-ene-3,17-dione (MNXM730402; chebi:16422), C19H26O2, charge 0, SMILES C[C@]12CCC(=O)C=C1CC[C@@H]1[C@@H]2CC[C@]2(C)C(=O)CC[C@@H]12
- O2 (MNXM735438; chebi:15379), O2, charge 0, SMILES O=O

The same reaction in each source database:
- ModelSEED rxn47689: 3 O2 + Androstenedione + 3 Reduced flavin = 4 H2O + Formate + 4 H+ + Estrone + 3 Flavin
